# Super elongation complex
Organism: Drosophila melanogaster
Complex Portal accession: CPX-2711
Also called: SEC complex

Induces rapid gene transcription, mainly through phosphorylating RNA polymerase II (Pol II) C-terminal domain and releasing it from promoter-proximal pausing.

Gene Ontology: super elongation complex (GO:0032783); transcription elongation regulator activity (GO:0003711); regulation of transcription elongation from RNA polymerase II promoter (GO:0034243)

Components:
1. ear (UniProt A0A0B4KG69)
2. the complex Positive transcription elongation factor B complex (CPX-2432)
3. Eaf (Ell-associated factor Eaf, UniProt Q7JRJ1)
4. lilli (AF4/FMR2 family member lilli, UniProt Q9VQI9)
5. Su(Tpl) (RNA polymerase II elongation factor Ell, UniProt Q9VW51)

All protein subunits: Cdk9, CycT, Eaf, Su(Tpl), ear, lilli
EC: 2.7.11.23
Rhea reactions: RHEA:10216
Evidence: biological system reconstruction evidence based on inference from background scientific knowledge used in manual assertion (ECO:0005547)
References: PMID 16288713, PMID 28350987, PMID 18562276